Brd2 (MGI:MGI:99495)
Organism: Mus musculus
Type: Gene Ontology causal activity model

Other statements:
- Brd2 (located in cytoplasm (part of dorsal root ganglion; part of sensory neuron)) [direct assay: PMID 15063089]
- Brd2 (located in cytoplasm (part of neural tube lateral wall; part of interneuron)) [direct assay: PMID 15063089]
- Brd2 (located in cytoplasm (part of neural tube lateral wall; part of motor neuron)) [direct assay: PMID 15063089]
- Brd2 (located in nucleus (part of dorsal root ganglion; part of neuroblast (sensu Vertebrata))) [direct assay: PMID 15063089]
- Brd2 (located in nucleus (part of neuroblast (sensu Vertebrata); part of future spinal cord)) [direct assay: PMID 15063089]
- Brd2 (located in nucleus (part of neuroblast (sensu Vertebrata); part of hindbrain)) [direct assay: PMID 15063089]